MNXR160212: reaction in the MetaNetX namespace

Reaction: 3-Amino-2-oxopropyl phosphate (MNXM1092482) + 1-deoxy-D-xylulose 5-phosphate (MNXM622) + NAD(+) (MNXM8) = NADH (MNXM10) + CO2 (MNXM13) + pyridoxine 5'-phosphate (MNXM454) + phosphate (MNXM9) + 2 H2O (WATER)
Not balanced or not checked.
Compounds:
- 3-Amino-2-oxopropyl phosphate (MNXM1092482; biggM:a23op)
- 1-deoxy-D-xylulose 5-phosphate (MNXM622; chebi:57792), C5H9O7P, charge -2, SMILES CC(=O)[C@@H](O)[C@H](O)COP(=O)([O-])[O-]
- NAD(+) (MNXM8; chebi:57540), C21H26N7O14P2, charge -1, SMILES NC(=O)C1=CC=C[N+]([C@@H]2O[C@H](COP(=O)([O-])OP(=O)([O-])OC[C@H]3O[C@@H](N4C=NC5=C4N=CN=C5N)[C@H](O)[C@@H]3O)[C@@H](O)[C@H]2O)=C1
- NADH (MNXM10; chebi:57945), C21H27N7O14P2, charge -2, SMILES NC(=O)C1=CN([C@@H]2O[C@H](COP(=O)([O-])OP(=O)([O-])OC[C@H]3O[C@@H](N4C=NC5=C4N=CN=C5N)[C@H](O)[C@@H]3O)[C@@H](O)[C@H]2O)C=CC1
- CO2 (MNXM13; chebi:16526), CO2, charge 0, SMILES O=C=O
- pyridoxine 5'-phosphate (MNXM454; chebi:58589), C8H10NO6P, charge -2, SMILES CC1=C(O)C(CO)=C(COP(=O)([O-])[O-])C=N1
- phosphate (MNXM9; chebi:43474), HO4P, charge -2, SMILES [H]OP(=O)([O-])[O-]
- H2O (WATER; mnx:WATER), H2O, charge 0, SMILES [H]O[H]

The same reaction in each source database:
- BiGG P5PSDP: CO2 CO2 + H+ + 2 H2O H2O + Nicotinamide adenine dinucleotide - reduced + Pyridoxine 5'-phosphate + Phosphate = 1-deoxy-D-xylulose 5-phosphate + Nicotinamide adenine dinucleotide + 3-Amino-2-oxopropyl phosphate
